Pathway figure: Non-canonical NFKB pathway in immunity and inflammation
Paper: The non-canonical NF-κB pathway in immunity and inflammation. Shao-Cong Sun. Nat Rev Immunol. ;17(9):545-558. PMC5753586, F2
Possible Homo sapiens genes, matched automatically to the figure's text: TNF, TRAF2, TRAF3, NLRP12, OTUD7B, TBK1, RELB

Caption: a | Under unstimulated conditions, newly synthesized NF-κB-inducing kinase (NIK) is rapidly bound by TNFR associated factor 3 (TRAF3) and targeted for ubiquitylation (Ub) by the cellular inhibitor of apoptosis (cIAP)–TRAF2–TRAF3 E3 ubiquitin ligase complex. The continuous degradation of NIK in the proteasome prevents NIK accumulation and non-canonical nuclear factor-κB (NF-κB) pathway activation. b | Ligation of specific TNFR superfamily members by their ligands (TNF family members) stimulates the recruitment of TRAF2, TRAF3, cIAP1 and cIAP2 (shown as cIAP in the figure) to the receptor complex, in which activated cIAP mediates K48 ubiquitylation and proteasomal degradation of TRAF3, resulting in stabilization and accumulation of NIK and the induction of p100 processing, followed by the translocation of NF-κB p52–RELB heterodimers into the nucleus. Receptor-mediated non-canonical NF-κB activation is negatively regulated via TRAF3 deubiquitylation by OTUD7B and phosphorylation-dependent degradation of NIK is mediated by IκB kinase-α (IKKα) and TANK-binding kinase 1 (TBK1)–. c | Complement membrane activation complex (MAC) activates the non-canonical NF-κB pathway via a TRAF-independent mechanism that involves the formation of an endosome-based signalling complex containing MAC, the kinase AKT and NIK, in which activated AKT mediates NIK stabilization. NLRP12, NACHT, LRR and PYD domain-containing protein 12.
